MNXR133248: UDP-galactose:N-acetyl-D-glucosamine 4-beta-D-galactosyltransferase

Reaction: UDP (MNXM1102128) + H(+) (MNXM1) + N-acetyllactosamine (MNXM729847) = UDP-alpha-D-galactose (MNXM1104754) + N-acetyl-beta-D-glucosamine (MNXM2138)
Mass and charge balanced.
Compounds:
- UDP (MNXM1102128; chebi:58223), C9H11N2O12P2, charge -3, SMILES O=C1C=CN([C@@H]2O[C@H](COP(=O)([O-])OP(=O)([O-])[O-])[C@@H](O)[C@H]2O)C(=O)N1
- H(+) (MNXM1; mnx:PROTON), H, charge 1, SMILES [H+]
- N-acetyllactosamine (MNXM729847; chebi:16153), C14H25NO11, charge 0, SMILES CC(=O)N[C@@H]1[C@@H](O)[C@H](O[C@@H]2O[C@H](CO)[C@H](O)[C@H](O)[C@H]2O)[C@@H](CO)O[C@H]1O
- UDP-alpha-D-galactose (MNXM1104754; chebi:66914), C15H22N2O17P2, charge -2, SMILES O=C1C=CN([C@@H]2O[C@H](COP(=O)([O-])OP(=O)([O-])O[C@H]3O[C@H](CO)[C@H](O)[C@H](O)[C@H]3O)[C@@H](O)[C@H]2O)C(=O)N1
- N-acetyl-beta-D-glucosamine (MNXM2138; chebi:28009), C8H15NO6, charge 0, SMILES CC(=O)N[C@@H]1[C@@H](O)[C@H](O)[C@@H](CO)O[C@H]1O
EC numbers: 2.4.1.38 (beta-N-acetylglucosaminylglycopeptide beta-1,4-galactosyltransferase); 2.4.1.90 (N-acetyllactosamine synthase)

The same reaction in each source database:
- SABIO-RK 7173: UDPgalactose + N-Acetylglucosamine = UDP + N-Acetyllactosamine
- ModelSEED rxn15159 (UDP-galactose:N-acetyl-D-glucosamine 4-beta-D-galactosyltransferase; Gal-T; N-acetyllactosamine synthase; N-acetyllactosamine synthetase; NAL synthetase; R01205; UDP-Gal:N-acetylglucosamine beta1-4-galactosyltransferase; UDP-beta-1,4-galactosyltransferase; UDP-galactose N-acetylglucosamine beta-4-galactosyltransferase; UDP-galactose-N-acetylglucosamine beta-1,4-galactosyltransferase; UDP-galactose-N-acetylglucosamine beta-D-galactosyltransferase; UDP-galactose-N-acetylglucosamine galactosyltransferase; UDP-galactose-acetylglucosamine galactosyltransferase; UDP-galactose:N-acetylglucosaminide beta1-4-galactosyltransferase; UDPgalactose:N-acetylglucosaminyl(beta1-4)galactosyltransferase; acetyllactosamine synthetase; beta-1,4-galactosyltransferase; beta-N-acetylglucosaminide beta1-4-galactosyltransferase; beta1-4-galactosyltransferase; beta1-4GalT; lactosamine synthase; lactosamine synthetase; lactose synthetase A protein; uridine diphosphogalactose-acetylglucosamine galactosyltransferase): UDP-galactose + N-Acetyl-beta-D-glucosamine = UDP + N-Acetyllactosamine
